Organism: Shewanella baltica (strain OS223)

Member: Formate--tetrahydrofolate ligase, gene fhs (Sbal223_3748), UniProt B8ECE1, EC 6.3.4.3
  (6S)-5,6,7,8-tetrahydrofolate + formate + ATP = (6R)-10-formyltetrahydrofolate + ADP + phosphate [RHEA:20221]
  Evidence for the pathway: by sequence model
Member: Bifunctional protein FolD, gene folD (Sbal223_2752), UniProt B8E5F1, EC 1.5.1.5, 3.5.4.9
  (6R)-5,10-methylene-5,6,7,8-tetrahydrofolate + NADP(+) = (6R)-5,10-methenyltetrahydrofolate + NADPH [RHEA:22812]
  (6R)-5,10-methenyltetrahydrofolate + H2O = (6R)-10-formyltetrahydrofolate + H(+) [RHEA:23700]
  Evidence for the pathway: by sequence model
Member: Serine hydroxymethyltransferase, gene glyA (Sbal223_1209), UniProt B8E6W1, EC 2.1.2.1
  (6R)-5,10-methylene-5,6,7,8-tetrahydrofolate + glycine + H2O = (6S)-5,6,7,8-tetrahydrofolate + L-serine [RHEA:15481]
  Cofactors: pyridoxal 5'-phosphate
  Location: Cytoplasm
  Function: Catalyzes the reversible interconversion of serine and glycine with tetrahydrofolate (THF) serving as the one-carbon carrier. This reaction serves as the major source of one-carbon groups required for the biosynthesis of purines, thymidylate, methionine, and other important biomolecules. Also exhibits THF-independent aldolase activity toward beta-hydroxyamino acids, producing glycine and aldehydes, via a retro-aldol mechanism.
  Evidence for the pathway: by sequence model

Pathway: tetrahydrofolate interconversion (one-carbon metabolism) in Shewanella baltica (strain OS223).
